MNXR122346: (9Z,11E,13S)-13-hydroperoxy-9,11-octadecadienoate lyase

Reaction: (13S)-hydroperoxy-(9Z,11E)-octadecadienoate = etheroleate + H2O
Mass and charge balanced.
Compounds:
- (13S)-hydroperoxy-(9Z,11E)-octadecadienoate (MNXM1104179; chebi:57466), C18H31O4, charge -1, SMILES CCCCC[C@@H](/C=C/C=C\CCCCCCCC(=O)[O-])OO
- etheroleate (MNXM11524; chebi:229759), C18H29O3, charge -1, SMILES CCCC/C=C/O/C=C/C=C\CCCCCCCC(=O)[O-]
- H2O (WATER; mnx:WATER), H2O, charge 0, SMILES [H]O[H]
EC numbers: 4.2.1.183 (etheroleic acid synthase); 4.2.1.M18

The same reaction in each source database:
- KEGG R13321 ((9Z,11E,13S)-13-hydroperoxy-9,11-octadecadienoate lyase): (9Z,11E)-(13S)-13-Hydroperoxyoctadeca-9,11-dienoic acid <=> (9Z,11E)-12-[(1E)-Hex-1-en-1-yloxy]dodeca-9,11-dienoic acid + H2O
- MetaCyc RXN-8504: (13S)-HPODE => etheroleate + H2O
- Rhea 79275: (13S)-hydroperoxy-(9Z,11E)-octadecadienoate = etheroleate + H2O
- ModelSEED rxn24964 (RXN-8504.c): 13(S)-HPODE = H2O + (9Z,11E,1'E)-12-(1'-hexenyloxy)-9,11-dodecadienoic acid
- ModelSEED rxn24965 (RXN-8504.v): 13(S)-HPODE = H2O + (9Z,11E,1'E)-12-(1'-hexenyloxy)-9,11-dodecadienoic acid
